Possible Homo sapiens genes, matched automatically to the figure's text: ATF4, EIF2A, TRAF2, ARG2, IL4, IL6, ZEB1, XBP1, NOTCH2, NOTCH3, NOTCH1, NOTCH4, JAK2, JAK1, ASS1, CCL2, CD86, IFNG, LAP, TNF, CCR2, GZMB, ZAP70, LAT

Caption: Information exchange and signal transmission between cells within the tumor microenvironment. The metabolic signaling pathways of endoplasmic reticulum stress and dysregulation mediate the production of exosomes and cytokines and regulate the function of immune cells through various signaling pathways in the microenvironment. ER: endoplasmic reticulum; PERK: protein kinase RNA-like ER kinase; ERAD: Endoplasmic reticulum (ER)-associated degradation; IRE1α: inositol-requiring enzyme-1α; ATF4: activating transcription factor 4; eIF2α: eukaryotic initiation factor 2 subunit α; TRAF2: TNF receptor associated factor 2; JNK: c-Jun N-terminal kinase; NF- κb: nuclear factor-κB; PGE2: prostaglandin E2; XBP1s: X-box-binding protein 1; DC: dendritic cell; IL-10: interleukin-10; IL-12: interleukin-12; MHC-I: major histocompatibility complex class I; MHC-II: major histocompatibility complex class II; CD86: Cluster of Differentiation 86; TCR: T-cell receptor; TNF-α: tumor necrosis factor-α; NICD: Notch intracellular domain; ZAP70: zeta-chain-associated protein kinase 70; IFN-γ: interferon-γ; PFN: proximal femoral nails/Perforin/plasma fibronectin; GZMB: granzyme B; G6P: glucose-6-phosphate; TCA cycle: tricarboxylic acid cycle; ROS: reactive oxygen species; ARG2: arginase 2; MMPs: matrix metalloproteinases; C-MYC: cellular MYC; ZEB1: zinc finger E-box binding homeobox 1; JAK1: Janus kinase 1; JAK2: Janus kinase 2; STAT1: signal transducer and activator of transcription 1; ASS1: argininosuccinate synthetase 1; GAS: gamma-activated sequence; CCL-2: chemokine (CC-motif) ligand 2; LAP: latency associated protein; TGF-β: transforming growth factor-β; CCR2: CC chemokine receptor 2; p-JNK: phosphorylated (p)-JNK; EMT cell cycle: Epithelial-to-Mesenchymal Transition cell cycle; Smads: drosophila mothers against decapentaplegic proteins
Paper: The Tumor Microenvironment: Signal Transduction. Xianhong Zhang, et al. Biomolecules. 2024 Apr;14(4). PMC11048169, F3
Pathway figure: Information exchange and signal transmission between cells within the tumor microenvironment
